S100 calcium binding proteins
Organism: Homo sapiens
Source: HGNC, mainclass

Members (21):
- S100A1, S100A10, S100A11, S100A12, S100A13, S100A14, S100A16, S100A2, S100A3, S100A4, S100A5, S100A6, S100A7, S100A7A, S100A7L2, S100A8, S100A9, S100B, S100G, S100P, S100Z